Relations of Homo sapiens TMEM132A in Comparative Toxicogenomics Database, through Pathway Commons
This database curates links between chemicals and genes. Its gene-to-gene pairs are inferred by rule, often only because both genes are linked to the same chemical, so the cited papers may not show a direct effect.

TMEM132A has its expression controlled by TGFB1 [PMID 30165855].
TMEM132A is affected by 17beta-estradiol [PMID 20660070, 30165855]; FR900359 [PMID 37730182]; N(alpha)-methyl-L-tryptophan [PMID 31054353]; O-methyleugenol [PMID 32234424]; Resveratrol [PMID 23557933]; S-(1,2-dichlorovinyl)-L-cysteine [PMID 35811015]; aristolochic acid A [PMID 33212167]; cadmium atom [PMID 24376830]; caffeine [PMID 35688186]; dexamethasone [PMID 25047013]; doxorubicin [PMID 29803840]; paracetamol [PMID 29067470]; progesterone [PMID 20660070]; temozolomide [PMID 31758290]; tert-butyl hydroperoxide [PMID 15336504]; zoledronic acid [PMID 24714768].